Probable ATP-dependent RNA helicase DDX31 (gene DDX31, UniProt Q9H8H2, HMDBP11671, locus 9q34.13); also called DEAD box protein 31, Helicain

Organism: Homo sapiens
EC: 5.6.2.-, 3.6.4.13
Specific function: Probable ATP-dependent RNA helicase (By similarity).

Associated metabolites:
Adenosine triphosphate; Water; ADP; Phosphate

Gene Ontology:
Cellular component: nucleolus
Molecular function: ATP binding; RNA binding; ATP-dependent helicase activity